# hsa-miR-802
Organism: Homo sapiens
Identifier: MIMAT0004185

Regulation collected from pathway and interaction resources:
- RELA (Transcription factor p65) induces transcription of hsa-miR-802 [TransmiR; PMID 24867318]